Candidate Homo sapiens genes, from OCR of the figure and alias matching: MAPK14, MAPK1, MAPK3, MAPK11, MAPK9, MAPK12, MAPK8, MAP2K5, MAP2K6, MAP2K7, PRKACG, MAP2K4, PRKACA, PRKACB, MAPK10, PRKAR1A, PRKAR1B, PRKAR2A, MAP2K3, PTPN5, BUB1B, MAPK13, PRKAR2B

Caption: Signal transduction pathways and transcriptional regulators affecting the filamentous growth of dimorphic pathopoiesis fungus in response to environmental conditions, which were reconstructed based on the predicted morphological shift in C. albicans [, , , ]. The red and blue colors highlight the homologous genes significantly up- and down-regulated in T. cutaneum B3. Genes related to hyphae development might be activated by the transcription factor CPH1 thought the CEK1 MAPK pathway (MAPKK kinase CST20 and MAPK kinase HST7) or other two MAPK pathways through kinase MKC1 and HOG1. Oxidative and osmotic stresses are sensed by a two-component system with sensing proteins SLN1 and SSK1, which in turn suppress kinases SSK2 and PBS2 to trigger the high osmolarity glycerol (HOG) MAPK pathways. Nitrogen starvation is sensed by RHB1, a homologs of the small G protein RHEB with the RAS superfamily, which in turn activates the protein kinase PKC1 and MAPK kinase MKC1 in the MKC1 MAPK pathways. MEP2, a methylamine permease, may also sense nitrogen starvation to activate both the MAPK pathway and the cAMP-PKA pathway. Adenylyl cyclase (CYR1) not only responds to RAS1/RAS2 under nitrogen starvation condition, it is also activated in response to G-protein GPR1, which are activated by glucose deficiency and the presence of methionine. Protein kinase A (PKA) comprises of regulatory (BCY) and catalytic subunits (TPK), and TPK suppresses the transcription factor RGT1 and in turn suppresses the expression of hyphal-inducing genes
Paper: Dimorphism of Trichosporon cutaneum and impact on its lipid production. Ya Wang, et al. Biotechnol Biofuels. 2019;12:203. PMC6714079, F6
Pathway figure: Signal transduction pathways and transcriptional regulators affecting the filamentous growth of dimorphic pathopoiesis fungus in response to environmental conditions, which were reconstructed based on the predicted morphological shift in C
